Published model T_Maritima: Glycogen Metabolism
Organism: Thermotoga maritima MSB8
1 reaction and 1 gene.
The model file names no subsystems; reactions are grouped by the subsystem or pathway that their identifiers have in BiGG, VMH, KEGG or MetaCyc, so a group may be only a fragment of its pathway.

reaction | equation | compartment | EC | gene rule | PMID
glycogen hydrolysis by samylases | glycogen (n=1500 repeat units) (glc alpha 1,4/6 glc) + 1124 H2O => 750 D-Glucose + 375 Maltose | extracellular | - | TM_1840 | -